Pathway figure: TSPs in bone remodeling
Paper: The Role of Thrombospondins in Osteoarthritis: from Molecular Mechanisms to Therapeutic Potential. Yirixiati Aihaiti, et al. Int J Biol Sci. 2025;21(5). PMC11900822, F3
Text mining of the figure suggests these Homo sapiens genes: THBS2, THBS1, TGFB1, TGFB2, TGFB3, MSC, SLC25A37, TNFSF11

Caption: The role of TSPs in bone remodeling. In early-stage OA, subchondral bone is mainly characterized by osteoclasts-mediated bone resorption. Subchondral bone becomes porous with enlargement of trabecular gap and bone marrow cavity. Angiogenesis and sensory innervation were increased within subchondral bone. The TSPs play different roles in osteoclastogenesis. TSP-1 activates osteoclastogenesis through promoting proliferation and fusion of osteoclasts precursors, additionally, it acts as a major regulator of latent TGF-β activation released during bone resorption. TSP-2 facilitates the fusion of osteoclasts precursors and RANKL-dependent osteoclasts formation. In late-stage OA, subchondral bone is mainly characterized by osteoblast-mediated bone formation. Subchondral bone demonstrates increased bone density, bone volume, as well as decreased calcium to collagen ratio, bone mineralization, and mechanical stiffness. TSP-2 inhibits the proliferation and adipogenic differentiation of MSCs, and promotes osteogenic differentiation and bone deposition. TSP-1 and TSP-5 promote MSCs proliferation and osteogenic differentiation through activating TGF-β/smad signaling pathway
